Possible Homo sapiens genes, matched automatically to the figure's text: NAGS, YBX1, MYC, BCL2, NFKB1, NFKB2, REL, RELA, RELB

Caption: Schematic diagram of integrin β8‐induced bladder cancer cell proliferation and drug resistance. The cellular surface integrin β8 receptor could induce Y‐box binding protein 1 (YBX1) activation through phosphorylation. Phosphorylated (p‐)YBX1 upregulates c‐Myc to promote tumor cell proliferation. Simultaneously, activation of nuclear factor‐κB (NF‐κB)/B‐cell lymphoma 2 (BCL2) signaling through YBX1 causes resistance to chemotherapy in bladder cancer, resulting in poor clinical outcome. AGAS, Arg‐Gly‐Asp‐Ser
Paper: Integrin β8 facilitates tumor growth and drug resistance through a Y‐box binding protein 1‐dependent signaling pathway in bladder cancer. Shimin Liu, et al. Cancer Sci. 2020 Jul;111(7):2423-2430. PMC7385385, FIGURE 6
Pathway figure: Integrin B8‐induced bladder cancer cell proliferation and drug resistance
